The framework of our methodology applied in this study
Designing Dietary Recommendations Using System Level Interactomics Analysis and Network-Based Inference. Tingting Zheng, et al. Front Physiol. 2017;8:753. PMC5625024, F1

The framework of our methodology applied in this study. The differentially expressed (DE) genes of diets, drugs and diseases were detected using the R package Rankprod, by comparison with respective control groups. The R package Gostats was applied for KEGG pathway enrichment analysis. The identified significant pathways for diets, drugs and diseases were used to construct the score matrix for the PCA. Diet-disease and drug-disease associations were calculated using the enrichment score (ES) method in DvD package. Hierarchical analysis was performed to show disease similarity based on the ES scores. Using a python script developed by Guney et al. (), we measured the proximity values between DE genes of diets or drugs and diseases within a human protein-protein interaction (PPI) network. Synergistic food pairs were identified using the approaches from Bansal et al. ().
